PathWhiz transport with no transporter recorded (Bos taurus)

PS(22:5(7Z,10Z,13Z,16Z,19Z)/24:0): Endoplasmic Reticulum Membrane => Mitochondrial Inner Membrane
PE(22:5(7Z,10Z,13Z,16Z,19Z)/24:0): Endoplasmic Reticulum Membrane <=> Mitochondrial Inner Membrane
PS(22:5(7Z,10Z,13Z,16Z,19Z)/24:1(15Z)): Endoplasmic Reticulum Membrane => Mitochondrial Inner Membrane
PE(22:5(7Z,10Z,13Z,16Z,19Z)/24:1(15Z)): Endoplasmic Reticulum Membrane <=> Mitochondrial Inner Membrane
PS(22:6(4Z,7Z,10Z,13Z,16Z,19Z)/22:6(4Z,7Z,10Z,13Z,16Z,19Z)): Endoplasmic Reticulum Membrane => Mitochondrial Inner Membrane
PE(22:6(4Z,7Z,10Z,13Z,16Z,19Z)/22:6(4Z,7Z,10Z,13Z,16Z,19Z)): Endoplasmic Reticulum Membrane <=> Mitochondrial Inner Membrane
PS(22:6(4Z,7Z,10Z,13Z,16Z,19Z)/24:0): Endoplasmic Reticulum Membrane => Mitochondrial Inner Membrane
PE(22:6(4Z,7Z,10Z,13Z,16Z,19Z)/24:0): Endoplasmic Reticulum Membrane <=> Mitochondrial Inner Membrane
PS(22:6(4Z,7Z,10Z,13Z,16Z,19Z)/24:1(15Z)): Endoplasmic Reticulum Membrane => Mitochondrial Inner Membrane
PE(22:6(4Z,7Z,10Z,13Z,16Z,19Z)/24:1(15Z)): Endoplasmic Reticulum Membrane <=> Mitochondrial Inner Membrane
PS(24:0/24:0): Endoplasmic Reticulum Membrane => Mitochondrial Inner Membrane
PE(24:0/24:0): Endoplasmic Reticulum Membrane <=> Mitochondrial Inner Membrane
PS(24:0/24:1(15Z)): Endoplasmic Reticulum Membrane => Mitochondrial Inner Membrane
PE(24:0/24:1(15Z)): Endoplasmic Reticulum Membrane <=> Mitochondrial Inner Membrane
PS(24:1(15Z)/24:1(15Z)): Endoplasmic Reticulum Membrane => Mitochondrial Inner Membrane
PE(24:1(15Z)/24:1(15Z)): Endoplasmic Reticulum Membrane <=> Mitochondrial Inner Membrane
α-Linolenic acid: Extracellular Space => Cytoplasm
Linoleic acid: Extracellular Space => Cytoplasm
Ammonia: Cytoplasm => Mitochondrial Matrix
β-Alanine: Extracellular Space => Cytoplasm
Betaine: Extracellular Space => Mitochondrion
Choline: Extracellular Space => Mitochondrion
Biocytin: Cytoplasm => Extracellular Space
Butyric acid: Cytoplasm => Mitochondrial Matrix
Acetaldehyde: Liver, Endoplasmic Reticulum Lumen => Liver, Cytoplasm
Ethanol: Liver, Cytoplasm => Liver, Endoplasmic Reticulum Lumen
Acetic acid: Liver, Cytoplasm => Cytoplasm
Acetone: Mitochondrion => Cytoplasm
Acetone: Cytoplasm => Extracellular Space
Malic acid: Cytosol => Mitochondrial Intermembrane Space
Oxalacetic acid: Mitochondrial Intermembrane Space => Cytosol
Phenylacetylglutamine: Cytosol => Kidney
Phytanoyl-CoA: Cytoplasm => Peroxisome (Active)
Phosphate: Endoplasmic Reticulum => Cytosol
Glucose 6-phosphate: Endoplasmic Reticulum <= Cytosol
Phosphoenolpyruvic acid: Mitochondrial Matrix => Cytosol
[Prothrombin]-Methylmalonic acid: Endoplasmic Reticulum => Extracellular Space
CE(22:2(13Z,16Z)): Extracellular Space => Liver
L-Tryptophan: Extracellular Space => Cytosol
Progesterone: Endoplasmic Reticulum => Cytoplasm
Pyridoxal: Extracellular Space => Cytosol
Pyridoxamine: Extracellular Space => Cytosol
Coproporphyrinogen III: Cytosol => Mitochondrion
Heme: Mitochondrion => Cytosol
Protoporphyrin IX: Mitochondrial Inner Membrane <= Mitochondrial Matrix
D-Fructose: Extracellular Space => Cytosol
α-D-Glucose: Extracellular Space => Cytosol
Glycogen: Extracellular Space => Cytosol
D-Maltose: Extracellular Space => Cytosol
D-Glucose: Blood Vessel => Liver
Phytanoyl-CoA: Peroxisome => Cytosol
Tetracosanoyl-CoA  : Cytosol => Peroxisome
Hexacosanoyl-CoA : Cytosol => Peroxisome
Adenosine triphosphate: Mitochondrial Outer Membrane => Cytosol
Adenosine diphosphate: Cytosol => Mitochondrial Outer Membrane
Glycerol 3-phosphate: Mitochondrial Intermembrane Space => Cytosol
Dihydroxyacetone phosphate: Mitochondrial Intermembrane Space => Cytosol
Phosphate: Cytosol => Mitochondrial Outer Membrane
L-Threonine: Extracellular Space => Cytosol
2-Ketobutyric acid: Cytosol => Mitochondrion
β-D-Glucose: Blood Vessel => Liver
DHAP(18:0e): Peroxisome => Endoplasmic Reticulum
Caproic acid: Cytosol => Mitochondrial Matrix
[thyroglobulin]-3,5,3'-triiodo-L-thyronine: Extracellular Space => Cytosol
[thyroglobulin]-thyroxine: Extracellular Space => Cytosol
Thyroxine: Endocytic Vesicle => Cytosol
Thyroxine: Cytosol => Exocytic Vesicle
Thyroxine: Exocytic Vesicle => Extracellular Space
Liothyronine: Exocytic Vesicle => Extracellular Space
Liothyronine: Endocytic Vesicle => Cytosol
Liothyronine: Cytosol => Exocytic Vesicle
Thyroglobulin with L-Tyrosine: Endocytic Vesicle <= Cytosol
Thyroglobulin with L-Tyrosine: Exocytic Vesicle <= Nucleus
Thyroglobulin with L-Tyrosine: Cytosol <= Exocytic Vesicle
Thyroglobulin with L-Tyrosine: Endocytic Vesicle <=> Cytosol
L-Glutamine: Cytosol => Mitochondrial Matrix
11b-Hydroxyandrost-4-ene-3,17-dione: Mitochondrial Inner Membrane => Endoplasmic Reticulum Membrane
3 Calcium: Extracellular Space => Cytoplasm
Nuclear factor NF-kappa-B p105 subunit: Cytoplasm => Nucleus
Betaine: Mitochondrion => cell
Dimethylglycine: cell => Mitochondrion
Cilazaprilat: Liver => Blood Vessel
Benazeprilat: Liver => Extracellular Space
Moexiprilat: Liver => Blood Vessel
Spiraprilat: Liver => Blood Vessel
Clopidogrel: Intestine, Epithelial Cell => Liver
Lidocaine: Liver, Endoplasmic Reticulum Membrane => Extracellular Space
Verapamil: Blood Vessel => Cardiomyocyte, Cell Membrane
Nuclear factor NF-kappa-B p105 subunit: Cytosol => Nucleus; Nuclear factor NF-kappa-B p100 subunit: Cytosol => Nucleus
Endonuclease G, mitochondrial: Mitochondrion => Cytoplasm (Active)
Endonuclease G, mitochondrial: Cytoplasm => Nucleus
LysoPA(10:0/0:0): Mitochondrial Outer Membrane => Endoplasmic Reticulum Membrane
LysoPA(8:0/0:0): Mitochondrial Outer Membrane => Endoplasmic Reticulum Membrane
LysoPA(12:0/0:0): Mitochondrial Outer Membrane => Endoplasmic Reticulum Membrane
LysoPA(19:0/0:0): Mitochondrial Outer Membrane => Endoplasmic Reticulum Membrane
LysoPA(21:0/0:0): Mitochondrial Outer Membrane => Endoplasmic Reticulum Membrane
LysoPA(a-21:0/0:0): Mitochondrial Outer Membrane => Endoplasmic Reticulum Membrane
LysoPA(a-25:0/0:0): Mitochondrial Outer Membrane => Endoplasmic Reticulum Membrane
LysoPA(i-19:0/0:0): Mitochondrial Outer Membrane => Endoplasmic Reticulum Membrane
LysoPA(i-20:0/0:0): Mitochondrial Outer Membrane => Endoplasmic Reticulum Membrane
LysoPA(i-21:0/0:0): Mitochondrial Outer Membrane => Endoplasmic Reticulum Membrane
LysoPA(i-22:0/0:0): Mitochondrial Outer Membrane => Endoplasmic Reticulum Membrane
LysoPA(i-24:0/0:0): Mitochondrial Outer Membrane => Endoplasmic Reticulum Membrane
3 Sodium: Cytosol => Extracellular Space; 2 Potassium: Cytosol <= Extracellular Space
Water: Cytosol <=> Extracellular Space
Sodium: Extracellular Space => Cytosol; Potassium: Extracellular Space => Cytosol; 2 Chloride ion: Extracellular Space => Cytosol
Organic Anion: Cytosol => Extracellular Space
Chloride ion: Cytosol => Extracellular Space; Potassium: Cytosol => Extracellular Space
Organic Cation: Cytosol => Extracellular Space
Hydrogen carbonate: Extracellular Space => Cytosol
Hydrogen carbonate: Cytosol => Extracellular Space
Prothrombin and coagulation factors VII, IX and X: Liver => Blood Vessel
Renin: Kidney => Blood Vessel
Angiotensinogen: Liver => Blood Vessel
Insulin: Pancreas, Beta cell, Cytoplasm => Extracellular Space
[Period circadian protein homolog 1:Cryptochrome-1]: Cytoplasm => Nucleus
Sodium: cell => Cell Membrane (Active)
Calcium: Extracellular Space => Cytoplasm (Active)
Ribosomal protein S6 kinase alpha-1: Cytoplasm => Nucleus
STAT5A homodimer complex: Cytoplasm => Nucleus
STAT5B homodimer complex: Cytoplasm => Nucleus
Calcium: Endoplasmic Reticulum => Cytoplasm
[Complement C5b:Complement component C6:Complement component C7]: Extracellular Space => Cell Membrane
Mitogen-activated protein kinase 8: Cytoplasm => Nucleus
Signal transducer and activator of transcription 3: Cytoplasm => Nucleus
STAT5A homodimer complex: cell => Nucleus
L-Glutamine: Extracellular Space => Cytoplasm